MNXR101133: Dihydrolipoamide dehydrogenase

Reaction: NADH (MNXM10) + Lipoyl carrier protein LarG (MNXM147500) = Dihydrolipoyl carrier protein LarG (MNXM147469) + NAD(+) (MNXM8)
Not balanced or not checked.
Compounds:
- NADH (MNXM10; chebi:57945), C21H27N7O14P2, charge -2, SMILES NC(=O)C1=CN([C@@H]2O[C@H](COP(=O)([O-])OP(=O)([O-])OC[C@H]3O[C@@H](N4C=NC5=C4N=CN=C5N)[C@H](O)[C@@H]3O)[C@@H](O)[C@H]2O)C=CC1
- Lipoyl carrier protein LarG (MNXM147500; biggM:lplarg)
- Dihydrolipoyl carrier protein LarG (MNXM147469; biggM:dhlplarg)
- NAD(+) (MNXM8; chebi:57540), C21H26N7O14P2, charge -1, SMILES NC(=O)C1=CC=C[N+]([C@@H]2O[C@H](COP(=O)([O-])OP(=O)([O-])OC[C@H]3O[C@@H](N4C=NC5=C4N=CN=C5N)[C@H](O)[C@@H]3O)[C@@H](O)[C@H]2O)=C1

The same reaction in each source database:
- BiGG LPD5 (Dihydrolipoamide dehydrogenase): H+ + Nicotinamide adenine dinucleotide - reduced + Lipoyl carrier protein LarG = Nicotinamide adenine dinucleotide + Dihydrolipoyl carrier protein LarG
